EC 3.5.3.13: formimidoylglutamate deiminase (BRENDA)
Reaction: N-formimidoyl-L-glutamate + H2O = N-formyl-L-glutamate + NH3
Class: Hydrolases > Acting on carbon-nitrogen bonds, other than peptide bonds > In linear amidines
Synonyms: formiminoglutamate deiminase, formiminoglutamic iminohydrolase, FIGLU-iminohydrolase, FIGLUase, FIG iminohydrolase, formiminoglutamate iminohydrolase, N-formimino-L-glutamate deiminase, Pa5106, N-formimino-L-glutamate iminohydrolase, HutF
BRENDA pathways: histidine metabolism
KEGG pathways: Histidine metabolism
MetaCyc pathways: L-histidine degradation II

Protein in Pseudomonas aeruginosa: studied in [Hu 1987, Wickner 1972, Marti-Arbona 2006a]; ATCC No. 11,299b [Wickner 1971]; strain PA01 [Marti-Arbona 2006b]; hutF (Q9HU77) [Fedorov 2015]
Natural substrates and products in Pseudomonas aeruginosa: N-formimino-L-glutamate + H2O -> N-formyl-L-glutamate + NH3 [Hu 1987, Wickner 1972, Wickner 1971]; N-formimidoyl-L-glutamate + H2O -> N-formyl-L-glutamate + NH3 [Fedorov 2015]
Substrates and products in Pseudomonas aeruginosa: N-formimino-L-glutamic acid + H2O -> N-formyl-L-glutamic acid + NH3 [Hu 1987, Wickner 1972, Wickner 1971]; formimino-L-aspartate and formiminoglycine are no substrates [Wickner 1972]; N-formimino-alpha-aminobutyric acid + H2O -> N-formyl-alpha-aminobutyric acid + NH3 (pH 8.0, 30°C) [Marti-Arbona 2006a]; N-formimino-D-glutamate + H2O -> N-formyl-D-glutamate + NH3 (pH 8.0, 30°C) [Marti-Arbona 2006a]; N-formimino-gamma-aminobutyric acid + H2O -> N-formyl-gamma-aminobutyric acid + NH3 (pH 8.0, 30°C) [Marti-Arbona 2006a]; N-formimino-glycine + H2O -> N-formyl-glycine + NH3 (pH 8.0, 30°C) [Marti-Arbona 2006a]; N-formimino-L-alanine + H2O -> N-formyl-L-alanine + NH3 (pH 8.0, 30°C) [Marti-Arbona 2006a]; N-formimino-L-aspartate + H2O -> N-formyl-L-aspartate + NH3 (pH 8.0, 30°C) [Marti-Arbona 2006a]; N-formimino-L-glutamate + H2O -> N-formyl-L-glutamate + NH3 (pH 8.0, 30°C) [Marti-Arbona 2006a]; N-formimino-L-isoleucine + H2O -> N-formyl-L-isoleucine + NH3 (pH 8.0, 30°C) [Marti-Arbona 2006a]; N-formimino-L-leucine + H2O -> N-formyl-L-leucine + NH3 (pH 8.0, 30°C) [Marti-Arbona 2006a]; N-formimino-L-methionine + H2O -> N-formyl-L-methionine + NH3 (pH 8.0, 30°C) [Marti-Arbona 2006a]; N-formimino-L-phenylalanine + H2O -> N-formyl-L-phenylalanine + NH3 (pH 8.0, 30°C) [Marti-Arbona 2006a]; N-formimino-L-tyrosine + H2O -> N-formyl-L-tyrosine + NH3 (pH 8.0, 30°C) [Marti-Arbona 2006a]; N-formimino-L-valine + H2O -> N-formyl-L-valine + NH3 (pH 8.0, 30°C) [Marti-Arbona 2006a]; N-guanidino-L-glutamate + H2O -> ? (pH 8.0, 30°C) [Marti-Arbona 2006a]; N-formimino-L-glutamate + H2O -> N-formyl-L-glutamate + NH3 [Marti-Arbona 2006b]
Metals and ions in Pseudomonas aeruginosa: Zn2+ (bound to the protein) [Marti-Arbona 2006a]; Cd2+ (can replace Zn2+) [Marti-Arbona 2006b]; Cu2+ (can replace Zn2+) [Marti-Arbona 2006b]; Ni2+ (can replace Zn2+) [Marti-Arbona 2006b]; Zn2+ (contains 1.2 equivalents of Zn2+ per protein subunit, essential for activity) [Marti-Arbona 2006b]; Zn2+ (contains 1 zinc atom) [Fedorov 2015]
Inhibitors (-) in Pseudomonas aeruginosa: Tetranitromethane (98% inhibition) [Wickner 1972]; no inhibition by N-acetyl-L-glutamate, N-carbamoyl-L-glutamate, N-formyl-L-glutamate, N-formimino-alpha-aminobutyric acid and N-formimino-gamma-aminobutyric acid at concentrations up to 10 mM [Marti-Arbona 2006a]; N-formimino-L-aspartate [Marti-Arbona 2006a, Fedorov 2015]; N-guanidino-L-glutamate [Marti-Arbona 2006a]; dipicolinate (zinc can be removed by dialysis against the metal chelator dipicolinate with the complete loss of catalytic activity) [Marti-Arbona 2006b]; N-guanidino-L-glutaric acid [Fedorov 2015]
Ki in Pseudomonas aeruginosa: 0.03 mM for N-formimino-L-aspartate (pH 8.0, 30°C) [Marti-Arbona 2006a]; 0.89 mM for N-guanidino-L-glutamate (pH 8.0, 30°C) [Marti-Arbona 2006a]
KM in Pseudomonas aeruginosa: 0.1 mM for formiminoglutamate [Wickner 1972]; 0.0012 mM for N-formimino-L-glutamate (Zn2+ has been reconstituted with Cu2+, pH 8.0, 30°C) [Marti-Arbona 2006a]; 0.0021 mM for N-formimino-L-glutamate (Zn2+ has been reconstituted with Cd2+, pH 8.0, 30°C) [Marti-Arbona 2006a]; 0.0027 mM for N-formimino-L-glutamate (Zn2+ has been reconstituted with Ni2+, pH 8.0, 30°C) [Marti-Arbona 2006a]; 0.22 mM for N-formimino-L-glutamate (wild-type, pH 8.0, 30°C) [Marti-Arbona 2006a]; 0.22 mM for N-formimino-L-glutamate (wild type enzyme, at pH 8.0 and 30°C) [Marti-Arbona 2006b]; 0.66 mM for N-formimino-L-glutamate (mutant enzyme E235D, at pH 8.0 and 30°C) [Marti-Arbona 2006b]; 1.2 mM for N-formimino-L-glutamate (Cu2+-reconstituted wild type enzyme, at pH 8.0 and 30°C) [Marti-Arbona 2006b]; 2.1 mM for N-formimino-L-glutamate (Cd2+-reconstituted wild type enzyme, at pH 8.0 and 30°C) [Marti-Arbona 2006b]; 2.2 mM for N-formimino-L-glutamate (mutant enzyme E235A, at pH 8.0 and 30°C) [Marti-Arbona 2006b]; 2.7 mM for N-formimino-L-glutamate (Ni2+-reconstituted wild type enzyme, at pH 8.0 and 30°C) [Marti-Arbona 2006b]; 19 mM for N-formimino-L-glutamate (mutant enzyme E235Q, at pH 8.0 and 30°C) [Marti-Arbona 2006b]
kcat in Pseudomonas aeruginosa: less than 0.001/sec for the substrates N-guanidino-L-glutamate, N-formimino-alpha-aminobutyric acid, N-formimino-gamma-aminobutyric acid, N-formimino-L-alanine, N-formimino-L-aspartate, N-formimino-glycine, N-formimino-L-leucine, N-formimino-L-phenylalanine, N-formimino-L-tyrosine, N-formimino-L-valine [Marti-Arbona 2006a]; 0.01 s-1 for N-formimino-L-methionine (pH 8.0, 30°C) [Marti-Arbona 2006a]; 0.019 s-1 for N-formimino-L-isoleucine (pH 8.0, 30°C) [Marti-Arbona 2006a]; 0.05 s-1 for N-formimino-D-glutamate (pH 8.0, 30°C) [Marti-Arbona 2006a]; 8.5 s-1 for N-formimino-L-glutamate (Zn2+ has been reconstituted with Cu2+, pH 8.0, 30°C) [Marti-Arbona 2006a]; 13.2 s-1 for N-formimino-L-glutamate (pH 8.0, 30°C) [Marti-Arbona 2006a]; 21.3 s-1 for N-formimino-L-glutamate (Zn2+ has been reconstituted with Ni2+, pH 8.0, 30°C) [Marti-Arbona 2006a]; 31 s-1 for N-formimino-L-glutamate (Zn2+ has been reconstituted with Cd2+, pH 8.0, 30°C) [Marti-Arbona 2006a]; 0.005 s-1 for N-formimino-L-glutamate (mutant enzyme E235D, at pH 8.0 and 30°C) [Marti-Arbona 2006b]; 0.1 s-1 for N-formimino-L-glutamate (mutant enzyme E235A, at pH 8.0 and 30°C) [Marti-Arbona 2006b]; 0.12 s-1 for N-formimino-L-glutamate (mutant enzyme E235Q, at pH 8.0 and 30°C) [Marti-Arbona 2006b]; 8.5 s-1 for N-formimino-L-glutamate (Cu2+-reconstituted wild type enzyme, at pH 8.0 and 30°C) [Marti-Arbona 2006b]; 13.2 s-1 for N-formimino-L-glutamate (Zn2+-reconstituted wild type enzyme, at pH 8.0 and 30°C) [Marti-Arbona 2006b]; 21.3 s-1 for N-formimino-L-glutamate (Ni2+-reconstituted wild type enzyme, at pH 8.0 and 30°C) [Marti-Arbona 2006b]; 31 s-1 for N-formimino-L-glutamate (Cd2+-reconstituted wild type enzyme, at pH 8.0 and 30°C) [Marti-Arbona 2006b]
Specific activity in Pseudomonas aeruginosa: 12.7 µmol/min/mg [Wickner 1972]; 12.8 µmol/min/mg [Wickner 1971]
Variants in Pseudomonas aeruginosa: E235A (lower activity compared to the wild type enzyme) [Marti-Arbona 2006b]; E235Q (lower activity compared to the wild type enzyme) [Marti-Arbona 2006b]; H269A (about 5fold lower activity compared to the wild type enzyme) [Marti-Arbona 2006b]; H269C (about 5fold lower activity compared to the wild type enzyme) [Marti-Arbona 2006b]; H269N (about 5fold lower activity compared to the wild type enzyme) [Marti-Arbona 2006b]
Subunits in Pseudomonas aeruginosa: dimer (2 * 53000, SDS-PAGE) [Wickner 1972]; dimer (2 * 45000, sedimentation equilibrium experiment at 20000 rpm) [Wickner 1972]; dimer (2 * 48000, sedimentation equilibrium experiment at 22000 rpm) [Wickner 1972]; dimer (2 * 50000, SDS-PAGE) [Wickner 1971]; dimer (2 * 49000, SDS-PAGE, gel filtration) [Marti-Arbona 2006a]
Molecular weight in Pseudomonas aeruginosa: 45000 Da (2 * 45000, sedimentation equilibrium experiment at 20000 rpm) [Wickner 1972]; 48000 Da (2 * 48000, sedimentation equilibrium experiment at 22000 rpm) [Wickner 1972]; 53000 Da (2 * 53000, SDS-PAGE) [Wickner 1972]; 96000 Da (gel filtration, sedimentation equilibrium experiment at 6000 rpm) [Wickner 1972]; 100000 Da (gel filtration, sedimentation equilibrium experiment at 13000 rpm) [Wickner 1972]; 108000 Da (gel filtration, sedimentation equilibrium experiment at 12000 rpm) [Wickner 1972]; 50000 Da (2 * 50000, SDS-PAGE) [Wickner 1971]; 100000 Da [Wickner 1971]; 49000 Da (2 * 49000, SDS-PAGE, gel filtration) [Marti-Arbona 2006a]; 100000 Da (gel filtration) [Marti-Arbona 2006a]
Storage in Pseudomonas aeruginosa: 4°C gradually loses activity over a period of several months [Wickner 1971]
Crystal structure in Pseudomonas aeruginosa: in the presence of the inhibitors N-formimino-L-aspartate and N-guanidino-L-glutaric acid, hanging drop vapor diffusion method, using [Fedorov 2015]
Cloning in Pseudomonas aeruginosa: expression in Escherichia coli [Marti-Arbona 2006a]
Purification in Pseudomonas aeruginosa: ammonium sulfate precipitation, High Load 26/60 Superdex 200 gel filtration, and Resource Q anion exchange column chromatography [Marti-Arbona 2006b]
Names used in Pseudomonas aeruginosa: N-formimino-L-glutamate deiminase [Marti-Arbona 2006a]; Pa5106 [Marti-Arbona 2006a, Fedorov 2015]; HutF [Marti-Arbona 2006b, Fedorov 2015]; N-formimino-L-glutamate iminohydrolase [Marti-Arbona 2006b, Fedorov 2015]

Protein in Pseudomonas putida: ATCC 12633 [Hu 1987]
Natural substrates and products in Pseudomonas putida: N-formimino-L-glutamate + H2O -> N-formyl-L-glutamate + NH3 [Hu 1987]
Substrates and products in Pseudomonas putida: N-formimino-L-glutamic acid + H2O -> N-formyl-L-glutamic acid + NH3 [Hu 1987]
Specific activity in Pseudomonas putida: 0.003 µmol/min/mg (wild type PRS1, inducer N-formimino-L-glutamate) [Hu 1987]; 0.005 µmol/min/mg (wild type PRS1, inducer N-formyl-L-glutamate) [Hu 1987]; 0.005 µmol/min/mg (wild type PRS1) [Hu 1987]; 0.015 µmol/min/mg (wild type PRS1, inducer urocanate) [Hu 1987]; 0.06 µmol/min/mg (strain PS15(hutU)) [Hu 1987]; 0.066 µmol/min/mg (wild type PRS1, inducer histidine) [Hu 1987]; 0.086 µmol/min/mg (strain LH13(hutC)) [Hu 1987]; 0.09 µmol/min/mg (strain LH12(hutC)) [Hu 1987]; 0.093 µmol/min/mg (strain LH11(hutC)) [Hu 1987]
Cloning in Pseudomonas putida: pMCl, entire group of hut genes from P. putida ATCC 12633 cloned into Escherichia coli , hutF encodes FIGLU iminohydrolase [Hu 1987]
Names used in Pseudomonas putida: FIGLU-iminohydrolase [Hu 1987]; FIGLUase [Hu 1987]

Protein in Streptomyces coelicolor: studied in [Kendrick 1982, Hu 1987]
Natural substrates and products in Streptomyces coelicolor: N-formimino-L-glutamate + H2O -> N-formyl-L-glutamate + NH3 [Kendrick 1982, Hu 1987]
Substrates and products in Streptomyces coelicolor: N-formimino-L-glutamic acid + H2O -> N-formyl-L-glutamic acid + NH3 [Kendrick 1982, Hu 1987]
Names used in Streptomyces coelicolor: FIG iminohydrolase [Kendrick 1982]

Protein in Comamonas testosteroni: studied in [Hu 1987]
Natural substrates and products in Comamonas testosteroni: N-formimino-L-glutamate + H2O -> N-formyl-L-glutamate + NH3 [Hu 1987]
Substrates and products in Comamonas testosteroni: N-formimino-L-glutamic acid + H2O -> N-formyl-L-glutamic acid + NH3 [Hu 1987]

References:
[Kendrick 1982] Kendrick, K.E.; Wheelis, M.L. Histidine dissimilation in Streptomyces coelicolor (1982), J. Gen. Microbiol., 128, 2029-2040.
[Hu 1987] Hu, L.; Mulfinger, L.M.; Phillips, A.T. Purification and properties of formylglutamate amidohydrolase from Pseudomonas putida (1987), J. Bacteriol., 169, 4696-4702.
[Wickner 1972] Wickner, R.B.; Tabor, H. N-Formimino-L-glutamate iminohydrolase from histidine-adapted Pseudomonas (1972), J. Biol. Chem., 247, 1605-1609.
[Wickner 1971] Wickner, R.B.; Tabor, H. N-Formimino-L-glutamate iminohydrolase (Pseudomonas sp.) (1971), Methods Enzymol., 17, 80-84.
[Marti-Arbona 2006a] Marti-Arbona, R.; Xu, C.; Steele, S.; Weeks, A.; Kuty, G.F.; Seibert, C.M.; Raushel, F.M. Annotating enzymes of unknown function: N-formimino-L-glutamate deiminase is a member of the amidohydrolase superfamily (2006), Biochemistry, 45, 1997-2005.
[Marti-Arbona 2006b] Marti-Arbona, R.; Raushel, F.M. Mechanistic characterization of N-formimino-L-glutamate iminohydrolase from Pseudomonas aeruginosa (2006), Biochemistry, 45, 14256-14262.
[Fedorov 2015] Fedorov, A.A.; Marti-Arbona, R.; Nemmara, V.V.; Hitchcock, D.; Fedorov, E.V.; Almo, S.C.; Raushel, F.M. Structure of N-formimino-L-glutamate iminohydrolase from Pseudomonas aeruginosa (2015), Biochemistry, 54, 890-897.